Rdc2, Flavin-dependent halogenase (MITE MITE0000427; uniprot B3FWT7, genpept ACD39771.1)

Organism: Pochonia chlamydosporia
Cluster: radicicol (MIBiG BGC0000134)
Cofactors: FAD
Rdc2 is a flavin-dependent halogenase involved in the biosynthesis of the fungal metabolite radicicol. Halogenation of dihydroresorcylide in the radicicol pathway. Rdc2 additionally halogenases dihydroresorcylide and specific hydroxyquinolines. Non Substrate: 2/4/8-Hydroxyquinoline isomers, quinoline

Reaction 1: halogenation. Rdc2 catalyzes the regioselective chlorination of a late-stage intermediate (monocillin II to pochonin D) during radicicol biosynthesis
  CC1CC=CCCC=CC(=O)Cc2cc(O)cc(O)c2C(=O)O1 => CC1CC=CCCC=CC(=O)Cc2c(Cl)c(O)cc(O)c2C(=O)O1 [intermediate]
  reaction SMARTS: [#6:1]-[#6:2]1-[#8:17]-[#6:15](=[#8:16])-[#6:14]2:[#6:18](:[#6:20]:[#6:21](:[#6:23]:[#6:13]:2-[#6:12]-[#6:10](=[#8:11])-[#6:9]=[#6:8]-[#6:7]-[#6:6]-[#6:5]=[#6:4]-[#6:3]-1)-[#8:22])-[#8:19]>>[#6:1]-[#6:2]1-[#8:17]-[#6:15](=[#8:16])-[#6:14]2:[#6:18](:[#6:20]:[#6:21](:[#6:23](-[Cl]):[#6:13]:2-[#6:12]-[#6:10](=[#8:11])-[#6:9]=[#6:8]-[#6:7]-[#6:6]-[#6:5]=[#6:4]-[#6:3]-1)-[#8:22])-[#8:19]
  evidence: Heterologous expression, In vitro assay; doi:10.1128/AEM.00478-08, doi:10.1074/jbc.M110.183574
Reaction 2: halogenation. Rdc2 can also halogenate hydroxyisoquinoline to produce chlorinated hydroxyisoquinolines
  Oc1cncc2ccccc12 => Oc1c(Cl)ncc2ccccc12
  reaction SMARTS: [#6:1]1:[#6:10]:[#6:9]2:[#6:4](:[#6:5]:[#7:6]:[#6:7]:[#6:8]:2-[#8:11]):[#6:3]:[#6:2]:1>>[#6:1]1:[#6:10]:[#6:9]2:[#6:4](:[#6:5]:[#7:6]:[#6:7](-[Cl]):[#6:8]:2-[#8:11]):[#6:3]:[#6:2]:1
  evidence: In vitro assay; doi:10.1016/j.bmcl.2012.12.038
Reaction 3: halogenation. Iterate chlorination of dihydroresorcylide. Reaction SMARTS shows all derivates trough 'any bond'.
  C[C]1CCCCCC(=O)Cc2cc(O)cc(O)c2C(=O)O1 => CC1CCCCCC(=O)Cc2c(Cl)c(O)c(Cl)c(O)c2C(=O)O1 (Chlorination occurs sequentially at C13 and then C15.)
  reaction SMARTS: [#6:1]/[#6@@:2]1-[#8:21]-[#6:19](=[#8:20])-[#6:12]2:[#6:13](-[#8:18]):[#6:14]:[#6:15](-[#8:17]):[#6:16]:[#6:11]:2-[#6:10]-[#6:8](=[#8:9])-[#6:7]-[#6:6]-[#6:5]~[#6:4]-[#6:3]-1>>[#6:1]/[#6@@:2]1-[#8:21]-[#6:19](=[#8:20])-[#6:12]2:[#6:13](-[#8:18]):[#6:14](-[Cl]):[#6:15](-[#8:17]):[#6:16](-[Cl]):[#6:11]:2-[#6:10]-[#6:8](=[#8:9])-[#6:7]-[#6:6]-[#6:5]~[#6:4]-[#6:3]-1
  evidence: Heterologous expression, In vitro assay; doi:10.1002/cbic.201000439
Reaction 4: halogenation. Iterate bromination of dihydroresorcylide. Reaction SMARTS shows all derivates trough 'any bond'.
  C[C]1CCCCCC(=O)Cc2cc(O)cc(O)c2C(=O)O1 => CC1CCCCCC(=O)Cc2c(Br)c(O)c(Br)c(O)c2C(=O)O1 (Bromination occurs sequentially at C13 and then C15.)
  reaction SMARTS: [#6:1]/[#6@@:2]1-[#8:21]-[#6:19](=[#8:20])-[#6:12]2:[#6:13](-[#8:18]):[#6:14]:[#6:15](-[#8:17]):[#6:16]:[#6:11]:2-[#6:10]-[#6:8](=[#8:9])-[#6:7]-[#6:6]-[#6:5]~[#6:4]-[#6:3]-1>>[#6:1]/[#6@@:2]1-[#8:21]-[#6:19](=[#8:20])-[#6:12]2:[#6:13](-[#8:18]):[#6:14](-Br):[#6:15](-[#8:17]):[#6:16](-Br):[#6:11]:2-[#6:10]-[#6:8](=[#8:9])-[#6:7]-[#6:6]-[#6:5]~[#6:4]-[#6:3]-1
  evidence: Heterologous expression, In vitro assay; doi:10.1002/cbic.201000439
Reaction 5: halogenation. Chlorination of 3-Hydroxyquinoline on position 4
  OC1=CNc2ccccc2C1 => OC1=CNc2ccccc2C1Cl (Product: 3-Hydroxy-4-chloroquinoline (3a))
  reaction SMARTS: [#6:1]1:[#6:6]:[#6:5]2-[#6:7]-[#6:8](-[#8:11])=[#6:9]-[#7:10]-[#6:4]:2:[#6:3]:[#6:2]:1>>[#6:1]1:[#6:6]:[#6:5]2-[#6:7](-[Cl])-[#6:8](-[#8:11])=[#6:9]-[#7:10]-[#6:4]:2:[#6:3]:[#6:2]:1
  evidence: Heterologous expression, In vitro assay; doi:10.1016/j.tetlet.2016.10.044
Reaction 6: halogenation. Chlorination of 5-Hydroxyquinoline on position 6
  Oc1cccc2c1CC=CN2 => Oc1c(Cl)ccc2c1CC=CN2 (Product: 5-Hydroxy-6-chloroquinoline (5a))
  reaction SMARTS: [#6:1]1:[#6:6](-[#8:11]):[#6:5]2-[#6:7]-[#6:8]=[#6:9]-[#7:10]-[#6:4]:2:[#6:3]:[#6:2]:1>>[#6:1]1(-[Cl]):[#6:6](-[#8:11]):[#6:5]2-[#6:7]-[#6:8]=[#6:9]-[#7:10]-[#6:4]:2:[#6:3]:[#6:2]:1
  evidence: Heterologous expression, In vitro assay; doi:10.1016/j.tetlet.2016.10.044
Reaction 7: halogenation. Chlorination of 6-Hydroxyquinoline on position 5
  Oc1ccc2c(c1)CC=CN2 => Oc1ccc2c(c1Cl)CC=CN2 (Product: 5-Chloro-6-hydroxyquinoline (6a))
  reaction SMARTS: [#6:1]1(-[#8:11]):[#6:6]:[#6:5]2-[#6:7]-[#6:8]=[#6:9]-[#7:10]-[#6:4]:2:[#6:3]:[#6:2]:1>>[#6:1]1(-[#8:11]):[#6:6](-[Cl]):[#6:5]2-[#6:7]-[#6:8]=[#6:9]-[#7:10]-[#6:4]:2:[#6:3]:[#6:2]:1
  evidence: Heterologous expression, In vitro assay; doi:10.1016/j.tetlet.2016.10.044
Reaction 8: halogenation. Chlorination of 7-Hydroxyquinoline on position 6
  Oc1ccc2c(c1)NC=CC2 => Oc1ccc2c(c1Cl)NC=CC2 (Product: 7-Hydroxy-8-chloroquinoline (7a))
  reaction SMARTS: [#6:1]1:[#6:6]:[#6:5]2-[#6:7]-[#6:8]=[#6:9]-[#7:10]-[#6:4]:2:[#6:3]:[#6:2]:1-[#8:11]>>[#6:1]1:[#6:6]:[#6:5]2-[#6:7]-[#6:8]=[#6:9]-[#7:10]-[#6:4]:2:[#6:3](-[Cl]):[#6:2]:1-[#8:11]
  evidence: Heterologous expression, In vitro assay; doi:10.1016/j.tetlet.2016.10.044

References: doi:10.1128/AEM.00478-08, doi:10.1074/jbc.M110.183574, doi:10.1016/j.bmcl.2012.12.038, doi:10.1002/cbic.201000439, doi:10.1016/j.tetlet.2016.10.044